TSPAN14: innate immunity interactions
Curated in InnateDB. Organism: Homo sapiens.

TSPAN14 interacts with ELAVL1 (physical association; TSPAN14 rna). anti bait coimmunoprecipitation, epithelial cell, cervical cancer cell line, PMID 19322201